# 5,6,7,8-tetrahydromethanopterin:acceptor 5,6-oxidoreductase
KEGG reaction R10802

[Equation]
5,6,7,8-Tetrahydromethanopterin + Acceptor <=> 7,8-Dihydromethanopterin + Reduced acceptor

[Compounds]
* Acceptor (C00028)
* Reduced acceptor (C00030)
* 5,6,7,8-Tetrahydromethanopterin (C01217, C30H45N6O16P)
* 7,8-Dihydromethanopterin (C05927, C30H43N6O16P)

[Substrate-product pairs]
* 5,6,7,8-Tetrahydromethanopterin / 7,8-Dihydromethanopterin (RC01584)

[Pathways]
* Folate biosynthesis (map00790)
* Biosynthesis of cofactors (map01240)

[Enzymes]
* dihydromethanopterin reductase (acceptor) (EC 1.5.99.15)

[Orthologs]
* dihydromethanopterin reductase (acceptor) (dmrX, K18853)

[Cross-references]
* RHEA: 42807
